bisphenol F
Bos taurus, Comparative Toxicogenomics Database, MeSH C000611646

Bisphenol F results in increased expression of mRNA:
- BAD, BAX, BCL2L1, CASP9 (PMID 36387888)

Bisphenol F results in increased expression of protein:
- SOD1, SOD2 (PMID 35065199)

Bisphenol F results in increased activity of protein:
- CASP9 (PMID 36387888)

Bisphenol F affects the localization of protein:
- GPX4 (PMID 35052481)

Bisphenol F results in decreased expression of mRNA:
- GPX4 (PMID 35052481)

Bisphenol F results in decreased expression of protein:
- GPX4 (PMID 35065199)

Effects on cell and tissue processes:
- bisphenol F results in increased apoptotic process, in Granulosa Cells (PMID 36387888)
- [bisphenol F results in decreased embryonic cleavage] which results in decreased blastocyst formation, in Embryo, Mammalian (PMID 35052481)
- bisphenol F results in decreased cellular metabolic process, in Granulosa Cells (PMID 36387888)
- bisphenol F results in decreased cellular metabolic process, in Granulosa Cells, Cells, Cultured (PMID 35065199)
- bisphenol F results in increased detection of oxidative stress, in Granulosa Cells, Cells, Cultured, Intracellular Space (PMID 35065199)
- [bisphenol F results in increased detection of oxidative stress] which results in increased abundance of Reactive Oxygen Species, in Granulosa Cells, Cells, Cultured, Intracellular Space (PMID 35065199)
- bisphenol F results in decreased embryonic cleavage, in Embryo, Mammalian (PMID 35052481)
- bisphenol F affects reactive oxygen species metabolic process, in Granulosa Cells, Cells, Cultured, Intracellular Space (PMID 35065199)
- bisphenol F affects reactive oxygen species metabolic process, in Spermatozoa (PMID 35052481)
- [bisphenol F affects reactive oxygen species metabolic process] which results in decreased abundance of Reactive Oxygen Species, in Spermatozoa (PMID 35052481)
- [bisphenol F affects reactive oxygen species metabolic process] which results in increased abundance of Reactive Oxygen Species, in Granulosa Cells, Cells, Cultured, Intracellular Space (PMID 35065199)
- bisphenol F results in decreased sperm motility, in Spermatozoa (PMID 35052481)
